Organism: Rattus norvegicus
Source: CORUM 5.0

Subunits:
- Actb
- Actg1
- Actn4
- Aif1l
- Anxa2
- Anxa6
- Aqp2
- Gsn
- Myh9
- Myl12b
- Rlc-a
- Scin
- Sipa1
- Sptan1
- Tpm3

Complex: AQP2-binding multiprotein force generator complex